Automatic matches of the figure's words to Homo sapiens gene names (unchecked): MTOR, EIF4E, RHEB, TSC2, EIF4B, GAB2, RAC1, BCR, SYK, MYC, CA3, RBL2, PTEN, BAD, CASP9, MEI1, MDM2, SIPA1, CD19, ME1, RXRA
Automatic matches of the figure's words to Mus musculus gene names (unchecked): Mtor, Eif4e, Rheb, Tsc2, Eif4b, Gab2, ras, Rac1, Bcr, Syk, Myc, Rbl2, Pten, Fasl, Bad, Casp9, Mei1, Mdm2, Sipa1, Cd19, Me1, Rxra

Caption: PI3K-Akt signaling pathway. Red represents differentially expressed proteins, 14–3-3 proteins family (YWHAG, YWHAH, YWHAB, YWHAQ), HSP90AB1, CDC37, GNG10 and RPS6 exist in PI3K-Akt signaling pathway
Paper: Unraveling proteome changes and potential regulatory proteins of bovine follicular Granulosa cells by mass spectrometry and multi-omics analysis. Shuning Hou, et al. Proteome Sci. 2019;17:4. PMC6815045, F3
Pathway figure: PI3K-Akt signaling pathway
